dimedone
Gallus gallus, Comparative Toxicogenomics Database, MeSH C004774

Interactions in context:
- dimedone affects the reaction [BRCA1 protein affects the susceptibility to Doxorubicin] (PMID 32876438)
- dimedone affects the reaction [BRCA2 protein affects the susceptibility to Doxorubicin] (PMID 32876438)
- dimedone affects the reaction [FANCD2 protein affects the susceptibility to Doxorubicin] (PMID 32876438)
- dimedone affects the reaction [RAD54L protein affects the susceptibility to Doxorubicin] (PMID 32876438)

Effects on cell and tissue processes:
- dimedone inhibits the reaction [Doxorubicin results in increased cell death], in Lymphocytes, Cell Line, Tumor (PMID 32876438)
- dimedone inhibits the reaction [Formaldehyde results in increased cell death], in Lymphocytes, Cell Line, Tumor (PMID 32876438)
